Category: Autophagy
Organism: Homo sapiens
Source: UniProt keyword, keyword

Members (172):
1. ABL1, ACBD5, AMBRA1, ARFIP2, ARMC3, ATG10, ATG101, ATG12, ATG13, ATG14, ATG16L1, ATG2A, ATG2B, ATG3, ATG4A, ATG4B, ATG4C, ATG4D, ATG5, ATG7, ATG9A, ATG9B, BCL2, BECN1, BECN2, C9orf72, CALCOCO2, CD84, CISD2, CLEC16A, CLTC, DAP, DEPP1, DNAJC16, DRAM1, DRAM2, EI24, ELAPOR1, EPG5, EPM2A, EVA1A, FNBP1L, FOXO1, FUNDC1, GABARAP, GABARAPL1, GABARAPL2, GABARAPL3, GPR137, GPR137B
2. GRAMD1A, HAP1, HDAC10, HDAC6, HMGB1, HSPA8, IFI16, IRF8, IRGM, IRGQ, LAMP2, LGALS8, LRPPRC, LRRK2, LRSAM1, MAP1LC3A, MAP1LC3B, MAP1LC3B2, MAP1LC3C, MFN2, MOAP1, NHLRC1, NIPSNAP1, NIPSNAP2, NOD2, NRBF2, OPTN, PARK7, PHF23, PIK3C3, PIK3CB, PINK1, PLEKHM1, PRKAA1, PRKAA2, PRKN, PTPN22, RAB12, RAB1A, RAB1B, RAB24, RAB33B, RAB39A, RAB39B, RAB7A, RAB8A, RB1CC1, RETREG1, RETREG2, RETREG3
3. RGS19, RIMOC1, RMC1, RNF166, RNF185, RNF41, RUBCN, RUBCNL, RUFY4, S100A8, S100A9, SBF2, SH3GLB1, SIRT2, SMCR8, SNAP29, SPATA33, SQSTM1, STBD1, STING1, STK11, STX17, SUPT20H, TAX1BP1, TBC1D14, TBC1D17, TBC1D25, TBC1D5, TECPR1, TECPR2, TEX264, TFEB, TIGAR, TM9SF1, TMBIM6, TMEM150B, TMEM208, TMEM39A, TMEM41B, TMEM59, TMEM74, TOLLIP, TP53INP1, TP53INP2, TRIM5, UBQLN1, UBQLN2, UBQLN4, ULK1, ULK2
4. ULK3, USP10, USP13, VAMP8, VCP, VMP1, VPS11, VPS16, VPS18, VPS33A, VPS39, VPS41, WDFY3, WDFY4, WDR24, WDR41, WDR45, WDR45B, WIPI1, WIPI2, XBP1, ZKSCAN3